MINK1: pathway-derived functional interactions
Reactome functional interaction network. Organism: Homo sapiens.

MINK1 acts on [activation] MAP3K5, TXN.